Cholesterol transport in the CNS
Function and Comorbidities of Apolipoprotein E in Alzheimer's Disease. Valérie Leduc, et al. Int J Alzheimers Dis. 2011;2011:974361. PMC3089878, Figure 2

Cholesterol transport in the CNS. APOE is synthesized by astrocytes and assembles free cholesterol (FC) and phospholipids (PLs) to form HDL-like particles. (1) Lipidation of these lipoparticles is facilitated via the mobilization and distribution of lipids to the cell surface by ABCA1/G1. Once secreted in the extracellular space, these HDL-like particles are directed either toward the circulation through the BBB and/or to neurons requiring lipids. (2) These APOE-HDL-like particles are recognized and endocytosed by members of the cell surface LDLR family (LDLR, LRP, APOER2, VLDLR), and (3) the FC is released within neurons and can be used for neurite elongation and/or synaptogenesis (4). As a result of lipid internalization, the endogenous synthesis of cholesterol within neurons (via the HMGCR pathway) is repressed (5). Excess cholesterol will be removed from neurons through its conversion into 24S-hydroxycholesterol (24S-OH) which is mediated by cholesterol 24S-hydroxylase (CYP46) (6). This sterol can now freely cross lipophilic membranes of the BBB and exit the brain for elimination (7). APOE or E: apolipoprotein E; BBB: blood-brain barrier; RER: rough endoplasmic reticulum; HMGCR: 3-hydroxy-3-methylglutaryl coenzyme A reductase; HDL: high-density lipoprotein; LDLR: low-density lipoprotein receptor.

Automatic matches of the figure's words to Homo sapiens gene names (unchecked): PC, LDLR, VLDLR, 107966124
